A compound

## Properties
Formula: C41H68N7O17P3S
Exact mass: 1055.3605
Mol weight: 1056.00

## Reactions
(8Z,11Z)-Icosadienoyl-CoA + 2 Ferrocytochrome b5 + Oxygen + 2 H+ <=> this compound + 2 Ferricytochrome b5 + 2 H2O (R12169, EC 1.14.19.44)

## Pathways
Biosynthesis of unsaturated fatty acids (map01040)
Fatty acid metabolism (map01212)

## Classification
Lipids > FA  Fatty acyls > FA07 Fatty esters > FA0705 Fatty acyl CoAs

This compound is (5Z,8Z,11Z)-Icosatrienoyl-CoA.
KEGG compound C21939
Also called: (5Z,8Z,11Z)-Eicosatrienoyl-CoA; 5Z,8Z,11Z-Eicosatrienoyl-CoA

## Cross-references
PubChem: 376218972
